Organism: Streptococcus mutans serotype c (strain ATCC 700610 / UA159)

Sub-pathway: GMP from XMP (L-Gln route)
Step 1 of 1: GMP synthase [glutamine-hydrolyzing], gene guaA (SMU_1066), UniProt Q8DU81, EC 6.3.5.2
  XMP + L-glutamine + ATP + H2O = GMP + L-glutamate + AMP + diphosphate + 2 H(+) [RHEA:11680]
  Function: Catalyzes the synthesis of GMP from XMP.
  Evidence for the pathway: by sequence model

Pathway: GMP biosynthesis (purine metabolism) in Streptococcus mutans serotype c (strain ATCC 700610 / UA159).
